iECDH10B_1368: Alanine and Aspartate Metabolism
Organism: Escherichia coli str. K-12 substr. DH10B
10 reactions and 13 genes.

1. Alanine racemase (ALAR), EC 5.1.1.1
   L-Alanine <-> D-Alanine  (cytosol)
   Genes: dadX or alr

2. D-Amino acid dehydrogenase (DAAD), EC 1.4.99.1
   D-Alanine + Flavin adenine dinucleotide oxidized + H2O -> Flavin adenine dinucleotide reduced + Ammonium + Pyruvate  (cytosol)
   Genes: dadA

3. L-alanine transaminase (ALATA_L), EC 2.6.1.2
   2-Oxoglutarate + L-Alanine <-> L-Glutamate + Pyruvate  (cytosol)
   Genes: yfbQ or yfdZ

4. Aspartate transaminase (ASPTA), EC 2.6.1.1
   2-Oxoglutarate + L-Aspartate <-> L-Glutamate + Oxaloacetate  (cytosol)
   Genes: aspC

5. L-asparaginase (ASNNpp), EC 3.5.1.38, 3.5.5.4, 3.5.1.1
   L-Asparagine + H2O -> L-Aspartate + Ammonium  (periplasm)
   Genes: ansB

6. Valine-pyruvate aminotransferase (VPAMTr_copy2), EC 2.6.1.66
   3-Methyl-2-oxobutanoate + L-Alanine -> Pyruvate + L-Valine  (cytosol)
   Genes: avtA

7. L-asparaginase (ASNN), EC 3.5.1.38, 3.5.5.4, 3.5.1.1
   L-Asparagine + H2O -> L-Aspartate + Ammonium  (cytosol)
   Genes: ansA or iaaA

8. Asparagine synthase (glutamine-hydrolysing) (ASNS1), EC 6.3.5.4
   L-Aspartate + ATP + L-Glutamine + H2O -> AMP + L-Asparagine + L-Glutamate + H+ + Diphosphate  (cytosol)
   Genes: asnB

9. Asparagine synthetase (ASNS2), EC 6.3.1.1, 6.3.5.4
   L-Aspartate + ATP + Ammonium -> AMP + L-Asparagine + H+ + Diphosphate  (cytosol)
   Genes: asnA

10. L-aspartase (ASPT), EC 4.3.1.1
   L-Aspartate -> Fumarate + Ammonium  (cytosol)
   Genes: aspA

Genes: dadX, alr, yfbQ, yfdZ, ansA, iaaA, ansB, asnB, asnA, dadA, aspA, aspC, avtA